LIAS, lipoic acid synthetase (Homo sapiens)
===========================================

Lipid-related gene in the LIPID MAPS Proteome Database (LMP002266). Gene ID 11019. UniProt O43766, Q6P5Q6.

Synonyms: LAS; LIP1; LS; PDHLD
Map Location: 4p14
EC Number: 2.8.1.8
Summary: The protein encoded by this gene belongs to the biotin and lipoic acid synthetases family. It localizes in mitochondrion and plays an important role in alpha-(+)-lipoic acid synthesis. It may also function in the sulfur insertion chemistry in lipoate biosynthesis. Alternative splicing occurs at this locus and two transcript variants encoding distinct isoforms have been identified. [provided by RefSeq, Jul 2008]
Catalytic Activity: Protein N(6)-(octanoyl)lysine + 2 sulfur- (sulfur carrier) + 2 S-adenosyl-L-methionine = protein N(6)- (lipoyl)lysine + 2 (sulfur carrier) + 2 L-methionine + 2 5'- deoxyadenosine.
Cofactor: Name=[4Fe-4S] cluster; Xref=ChEBI
Disease: Pyruvate dehydrogenase lipoic acid synthetase deficiency (PDHLD) [MIM
Function: Catalyzes the radical-mediated insertion of two sulfur atoms into the C-6 and C-8 positions of the octanoyl moiety bound to the lipoyl domains of lipoate-dependent enzymes, thereby converting the octanoylated domains into lipoylated derivatives.
Pathway: Protein modification; protein lipoylation via endogenous pathway; protein N(6)-(lipoyl)lysine from octanoyl-[acyl-carrier- protein]: step 2/2.
Similarity: Belongs to the radical SAM superfamily. Lipoyl synthase family.
Subcellular Location: Mitochondrion {ECO
KEGG pathways: Lipoic acid metabolism; Metabolic pathways
BioCyc pathways: lipoate biosynthesis and incorporation II
GO function: 4 iron, 4 sulfur cluster binding (IEA); lipoate synthase activity (ISS); metal ion binding (IEA)
GO process: inflammatory response (ISS); lipoate biosynthetic process (ISS); neural tube closure (IEA); protein lipoylation (IEA); response to lipopolysaccharide (ISS); response to oxidative stress (ISS)
GO component: mitochondrion (ISS)
Domains: Aldolase-type TIM barrel; Elongator protein 3/MiaB/NifB; Lipoyl synthase; Radical SAM